Calcium (part 4 of 4)
Mus musculus, Comparative Toxicogenomics Database, MeSH D002118

- Ryanodine inhibits the reaction [[arsenite affects cellular calcium ion homeostasis] which results in increased abundance of Calcium], in Myoblasts, Cell Line (PMID 37659621)
- Ryanodine inhibits the reaction [[[arsenite co-treated with Caffeine] affects cellular calcium ion homeostasis] which results in increased abundance of Calcium], in Myoblasts, Cytosol (PMID 35964836)
- Ryanodine inhibits the reaction [[[arsenite co-treated with Caffeine] affects cellular calcium ion homeostasis] which results in increased abundance of Calcium], in Myoblasts, Mitochondria (PMID 35964836)
- [Silicon Dioxide affects cellular calcium ion homeostasis] which results in increased export of Calcium, in RAW 264.7 Cells, Macrophages (PMID 37075931)
- SNX 482 inhibits the reaction [[acyl-ghrelin affects cellular calcium ion homeostasis] which results in increased abundance of Calcium], in Hypothalamus, Neurons, Intracellular Space (PMID 28877214)
- [Sodium Azide affects cellular calcium ion homeostasis] which results in increased abundance of Calcium, in Cerebral Cortex, Pyramidal Cells, Cells, Cultured, Intracellular Space (PMID 28876976)
- sparsentan inhibits the reaction [[[EDN1 protein co-treated with AGT protein] affects cellular calcium ion homeostasis] which results in increased abundance of Calcium], in Blood Vessels, Myocytes, Smooth Muscle (PMID 39226116)
- STO 609 inhibits the reaction [[acyl-ghrelin affects cellular calcium ion homeostasis] which results in increased abundance of Calcium], in Hypothalamus, Neurons, Intracellular Space (PMID 28877214)
- [[Streptozocin co-treated with Dietary Fats] affects cellular calcium ion homeostasis] which results in decreased abundance of Calcium, in Epididymis, Adipose Tissue, White, Adipocytes, Mitochondria (PMID 37337224)
- [Sunitinib affects cellular calcium ion homeostasis] which results in increased abundance of Calcium, in Hepatocytes, Cell Line, Transformed, Intracellular Space (PMID 39613054)
- [Thapsigargin affects cellular calcium ion homeostasis] which results in increased abundance of Calcium, in Kidney Tubules, Collecting, Cell Line, Transformed, Intracellular Space (PMID 39153536)
- [Thapsigargin affects cellular calcium ion homeostasis] which results in increased abundance of Calcium, in Kidney Tubules, Epithelial Cells (PMID 36983052)
- Thapsigargin inhibits the reaction [[9-phenanthrol affects cellular calcium ion homeostasis] which results in increased abundance of Calcium], in Bone Marrow, Mast Cells, Cells, Cultured, Cytosol (PMID 28823644)
- Thapsigargin inhibits the reaction [[Cadmium affects cellular calcium ion homeostasis] which results in increased abundance of Calcium], in Kidney Tubules, Epithelial Cells (PMID 36983052)
- Thapsigargin inhibits the reaction [[Oxalic Acid affects the reaction [[[lead acetate results in increased abundance of Lead] which affects cellular calcium ion homeostasis] which results in increased abundance of Calcium]] which results in increased secretion of Calcium Oxalate], in Kidney Tubules, Collecting, Cell Line, Transformed, Extracellular Fluid (PMID 39153536)
- tianhuang inhibits the reaction [[Dexamethasone affects cellular calcium ion homeostasis] which results in decreased abundance of Calcium], in 3T3-L1 Cells, Adipocytes, Mitochondria (PMID 37337224)
- tianhuang inhibits the reaction [[[Streptozocin co-treated with Dietary Fats] affects cellular calcium ion homeostasis] which results in decreased abundance of Calcium], in Epididymis, Adipose Tissue, White, Adipocytes, Mitochondria (PMID 37337224)
- [Triclosan affects cellular calcium ion homeostasis] which results in decreased abundance of Calcium, in Sertoli Cells, Cell Line, Transformed (PMID 39002938)
- [Triclosan affects cellular calcium ion homeostasis] which results in increased abundance of Calcium, in Sertoli Cells, Cell Line, Transformed (PMID 39002938)
- [[Uridine Triphosphate results in increased activity of TRPC3 protein] which affects cellular calcium ion homeostasis] which results in increased abundance of Calcium, in HEK293 Cells, Intracellular Space (PMID 19289841)
- [[Uridine Triphosphate results in increased activity of TRPC5 protein] which affects cellular calcium ion homeostasis] which results in increased abundance of Calcium, in HEK293 Cells, Intracellular Space (PMID 19289841)
- [[Uridine Triphosphate results in increased activity of TRPC6 protein] which affects cellular calcium ion homeostasis] which results in increased abundance of Calcium, in HEK293 Cells, Intracellular Space (PMID 19289841)
- [[Uridine Triphosphate results in increased activity of TRPC7 protein] which affects cellular calcium ion homeostasis] which results in increased abundance of Calcium, in HEK293 Cells, Intracellular Space (PMID 19289841)
- ursodoxicoltaurine inhibits the reaction [[LEP protein mutant form affects cellular calcium ion homeostasis] which results in increased abundance of Calcium], in Myocytes, Cardiac, Intracellular Space (PMID 38906502)
- xestospongin C inhibits the reaction [[4-(3-3,4-p-menthadien-(1,8)-yl)olivetol affects cellular calcium ion homeostasis] which results in increased abundance of Calcium], in Insulin-Secreting Cells, Cell Line, Intracellular Space (PMID 31054273)
- xestospongin C inhibits the reaction [4-(3-3,4-p-menthadien-(1,8)-yl)olivetol promotes the reaction [[Glucose affects cellular calcium ion homeostasis] which results in increased abundance of Calcium]], in Insulin-Secreting Cells, Cell Line, Intracellular Space (PMID 31054273)
- xestospongin C inhibits the reaction [[O-1602 compound affects cellular calcium ion homeostasis] which results in increased abundance of Calcium], in Insulin-Secreting Cells, Cell Line, Intracellular Space (PMID 31054273)
- xestospongin C inhibits the reaction [O-1602 compound promotes the reaction [[Glucose affects cellular calcium ion homeostasis] which results in increased abundance of Calcium]], in Insulin-Secreting Cells, Cell Line, Intracellular Space (PMID 31054273)
- Y 27632 inhibits the reaction [[4-(3-3,4-p-menthadien-(1,8)-yl)olivetol affects cellular calcium ion homeostasis] which results in increased abundance of Calcium], in Insulin-Secreting Cells, Cell Line, Intracellular Space (PMID 31054273)
- Y 27632 inhibits the reaction [4-(3-3,4-p-menthadien-(1,8)-yl)olivetol promotes the reaction [[Glucose affects cellular calcium ion homeostasis] which results in increased abundance of Calcium]], in Insulin-Secreting Cells, Cell Line, Intracellular Space (PMID 31054273)
- Y 27632 inhibits the reaction [[O-1602 compound affects cellular calcium ion homeostasis] which results in increased abundance of Calcium], in Insulin-Secreting Cells, Cell Line, Intracellular Space (PMID 31054273)
- Y 27632 inhibits the reaction [O-1602 compound promotes the reaction [[Glucose affects cellular calcium ion homeostasis] which results in increased abundance of Calcium]], in Insulin-Secreting Cells, Cell Line, Intracellular Space (PMID 31054273)
- [Calcium co-treated with 9-phenanthrol] results in increased cellular metabolic process, in Embryo, Mammalian, Kidney, Cell Line, Transformed, Intracellular Space (PMID 34335274)
- [N-acetyltryptophan results in decreased cellular response to gamma radiation] which results in decreased abundance of Calcium, in Macrophages, Cell Line, Tumor, Intracellular Space (PMID 37702290)
- 1-(4-(6-bromobenzo(1,3)dioxol-5-yl)-3a,4,5,9b-tetrahydro-3H-cyclopenta(c)quinolin-8-yl)ethanone inhibits the reaction [[Oxygen affects endoplasmic reticulum calcium ion homeostasis] which results in increased export of Calcium], in Retina, Astrocytes, Cells, Cultured, Endoplasmic Reticulum (PMID 32996202)
- 4-(6-bromo-1,3-benzodioxol-5-yl)-3a,4,5,9b-3H-cyclopenta(c)quinoline inhibits the reaction [1-(4-(6-bromobenzo(1,3)dioxol-5-yl)-3a,4,5,9b-tetrahydro-3H-cyclopenta(c)quinolin-8-yl)ethanone inhibits the reaction [[Oxygen affects endoplasmic reticulum calcium ion homeostasis] which results in increased export of Calcium]], in Retina, Astrocytes, Cells, Cultured, Endoplasmic Reticulum (PMID 32996202)
- [Cadmium affects endoplasmic reticulum calcium ion homeostasis] which results in decreased abundance of Calcium, in Kidney Tubules, Epithelial Cells, Endoplasmic Reticulum (PMID 36983052)
- CDN1163 inhibits the reaction [[Cadmium affects endoplasmic reticulum calcium ion homeostasis] which results in decreased abundance of Calcium], in Kidney Tubules, Epithelial Cells, Endoplasmic Reticulum (PMID 36983052)
- [[lead acetate results in increased abundance of Lead] which affects endoplasmic reticulum calcium ion homeostasis] which affects the localization of Calcium, in Microglia, Cell Line, Endoplasmic Reticulum (PMID 36308466)
- NPS R-467 inhibits the reaction [[Thapsigargin affects endoplasmic reticulum calcium ion homeostasis] which results in decreased abundance of Calcium], in Kidney Tubules, Epithelial Cells, Endoplasmic Reticulum (PMID 36983052)
- [Oxygen affects endoplasmic reticulum calcium ion homeostasis] which results in increased export of Calcium, in Retina, Astrocytes, Cells, Cultured, Endoplasmic Reticulum (PMID 32996202)
- [Thapsigargin affects endoplasmic reticulum calcium ion homeostasis] which results in decreased abundance of Calcium, in Kidney Tubules, Epithelial Cells, Endoplasmic Reticulum (PMID 36983052)
- Calcium promotes the reaction [bisphenol A results in increased histamine secretion], in Bone Marrow, Mast Cells (PMID 23782309)
- Calcium deficiency inhibits the reaction [Virulence Factors results in decreased inhibitory postsynaptic potential], in Prefrontal Cortex, Pyramidal Cells (PMID 26993829)
- Calcium deficiency results in decreased inhibitory postsynaptic potential, in Prefrontal Cortex, Pyramidal Cells (PMID 26993829)
- Calcium promotes the reaction [bisphenol A results in increased leukotriene biosynthetic process], in Bone Marrow, Mast Cells (PMID 23782309)
- Calcium affects the reaction [Sodium Azide results in increased membrane depolarization], in Cerebral Cortex, Pyramidal Cells, Cells, Cultured (PMID 28876976)
- [1,4-anthraquinone analog co-treated with Calcium] affects mitochondrial calcium ion homeostasis, in Liver, Mitochondria (PMID 17912452)
- [1,4-anthraquinone co-treated with Calcium] affects mitochondrial calcium ion homeostasis, in Liver, Mitochondria (PMID 17912452)
- 2,3-dimethoxy-5-methyl-6-decyl-1,4-benzoquinone inhibits the reaction [[1,4-anthraquinone analog co-treated with Calcium] affects mitochondrial calcium ion homeostasis], in Liver, Mitochondria (PMID 17912452)
- [6(hydroxymethyl)-1,4-anthracenedione co-treated with Calcium] affects mitochondrial calcium ion homeostasis, in Liver, Mitochondria (PMID 17912452)
- Adenosine Diphosphate inhibits the reaction [[1,4-anthraquinone analog co-treated with Calcium] affects mitochondrial calcium ion homeostasis], in Liver, Mitochondria (PMID 17912452)
- [aristolochic acid I affects mitochondrial calcium ion homeostasis] which results in increased abundance of Calcium, in Liver, Cell Line, Tumor, Mitochondria (PMID 39426658)
- [Arsenic Trioxide co-treated with Calcium] affects mitochondrial calcium ion homeostasis, in Liver, Mitochondria (PMID 17912452)
- [Atractyloside co-treated with Calcium] affects mitochondrial calcium ion homeostasis, in Liver, Mitochondria (PMID 17912452)
- Bongkrekic Acid inhibits the reaction [[1,4-anthraquinone analog co-treated with Calcium] affects mitochondrial calcium ion homeostasis], in Liver, Mitochondria (PMID 17912452)
- [CDN1163 affects mitochondrial calcium ion homeostasis] which results in increased abundance of Calcium, in Neurons, Cell Line, Tumor, Mitochondria (PMID 37429421)
- Cyclosporine inhibits the reaction [[1,4-anthraquinone analog co-treated with Calcium] affects mitochondrial calcium ion homeostasis], in Liver, Mitochondria (PMID 17912452)
- [[lead acetate results in increased abundance of Lead] which affects mitochondrial calcium ion homeostasis] which affects the localization of Calcium, in Microglia, Cell Line, Mitochondria (PMID 36308466)
- [mono-(2-ethylhexyl)phthalate affects mitochondrial calcium ion homeostasis] which results in increased abundance of Calcium, in Leydig Cells, Cell Line, Mitochondria (PMID 39307383)
- [mono-(2-ethylhexyl)phthalate affects mitochondrial calcium ion homeostasis] which results in increased abundance of Calcium, in Sertoli Cells, Cell Line, Mitochondria (PMID 39307383)
- [oxophenylarsine co-treated with Calcium] affects mitochondrial calcium ion homeostasis, in Liver, Mitochondria (PMID 17912452)
- Ru265 inhibits the reaction [[aristolochic acid I affects mitochondrial calcium ion homeostasis] which results in increased abundance of Calcium], in Liver, Cell Line, Tumor, Mitochondria (PMID 39426658)
- Ruthenium Red inhibits the reaction [[1,4-anthraquinone analog co-treated with Calcium] affects mitochondrial calcium ion homeostasis], in Liver, Mitochondria (PMID 17912452)
- ubiquinone-O inhibits the reaction [[1,4-anthraquinone analog co-treated with Calcium] affects mitochondrial calcium ion homeostasis], in Liver, Mitochondria (PMID 17912452)
- Ubiquinone Q1 inhibits the reaction [[1,4-anthraquinone analog co-treated with Calcium] affects mitochondrial calcium ion homeostasis], in Liver, Mitochondria (PMID 17912452)
- Ubiquinone Q2 inhibits the reaction [[1,4-anthraquinone analog co-treated with Calcium] affects mitochondrial calcium ion homeostasis], in Liver, Mitochondria (PMID 17912452)
- 9-phenanthrol inhibits the reaction [Calcium results in increased monoatomic cation channel activity], in Kidney Tubules, Collecting, Epithelium, Cell Line, Cilia (PMID 26290373)
- 9-phenanthrol inhibits the reaction [Calcium results in increased monoatomic cation channel activity], in Kidney Tubules, Collecting, Epithelium, Cell Line (PMID 26290373)
- Adenosine Triphosphate inhibits the reaction [Calcium results in increased monoatomic cation channel activity], in Kidney Tubules, Collecting, Epithelium, Cell Line, Cilia (PMID 26290373)
- Adenosine Triphosphate inhibits the reaction [Calcium results in increased monoatomic cation channel activity], in Kidney Tubules, Collecting, Epithelium, Cell Line (PMID 26290373)
- Calcium results in increased monoatomic cation channel activity, in Kidney Tubules, Collecting, Epithelium, Cell Line, Cilia (PMID 26290373)
- Calcium results in increased monoatomic cation channel activity, in Kidney Tubules, Collecting, Epithelium, Cell Line (PMID 26290373)
- TRPM4 protein affects the reaction [Calcium results in increased monoatomic cation channel activity], in Kidney Tubules, Collecting, Epithelium, Cell Line (PMID 26290373)
- [Atrazine results in decreased monoatomic cation transmembrane transport] which results in decreased transport of Calcium, in Liver (PMID 26476475)
- Lycopene inhibits the reaction [[Atrazine results in decreased monoatomic cation transmembrane transport] which results in decreased transport of Calcium], in Liver (PMID 26476475)
- [Nitrendipine co-treated with Tetrodotoxin co-treated with Calcium] results in decreased monoatomic ion transport, in Ganglia, Spinal, Neurons, Cells, Cultured (PMID 2416944)
- 1,2-bis(2-aminophenoxy)ethane N,N,N',N'-tetraacetic acid acetoxymethyl ester inhibits the reaction [[Thapsigargin co-treated with Calcium] results in increased positive regulation of calcineurin-NFAT signaling cascade], in Neural Stem Cells, Cells, Cultured (PMID 24990931)
- 4-methyl-4'-(3,5-bis(trifluoromethyl)-1H-pyrazol-1-yl)-1,2,3-thiadiazole-5-carboxanilide inhibits the reaction [[Muscarine co-treated with Calcium] results in increased positive regulation of calcineurin-NFAT signaling cascade], in Neural Stem Cells, Cells, Cultured (PMID 24990931)
- 4-methyl-4'-(3,5-bis(trifluoromethyl)-1H-pyrazol-1-yl)-1,2,3-thiadiazole-5-carboxanilide inhibits the reaction [[Thapsigargin co-treated with Calcium] results in increased positive regulation of calcineurin-NFAT signaling cascade], in Neural Stem Cells, Cells, Cultured (PMID 24990931)
- [Muscarine co-treated with Calcium] results in increased positive regulation of calcineurin-NFAT signaling cascade, in Neural Stem Cells, Cells, Cultured (PMID 24990931)
- [Thapsigargin co-treated with Calcium] results in increased positive regulation of calcineurin-NFAT signaling cascade, in Neural Stem Cells, Cells, Cultured (PMID 24990931)
- [SOD1 protein modified form results in increased transport of Calcium] which results in increased positive regulation of calcium ion import across plasma membrane, in Motor Neurons, Hybrid Cells (PMID 28085149)
- [SOD1 protein results in increased transport of Calcium] which results in increased positive regulation of calcium ion import across plasma membrane, in Motor Neurons, Hybrid Cells (PMID 28085149)
- Calcium deficiency inhibits the reaction [Hydrogen Peroxide results in increased positive regulation of cytosolic calcium ion concentration], in Microglia, Cells, Cultured (PMID 28322340)
- [EGF protein co-treated with Calcium] results in increased positive regulation of cytosolic calcium ion concentration, in Neural Stem Cells, Cells, Cultured (PMID 24990931)
- ORAI1 protein promotes the reaction [[EGF protein co-treated with Calcium] results in increased positive regulation of cytosolic calcium ion concentration], in Neural Stem Cells, Cells, Cultured (PMID 24990931)
- [CACNA2D2 gene mutant form results in decreased import of Calcium] which results in decreased positive regulation of membrane depolarization, in Hair Cells, Auditory, Inner (PMID 27798183)
- [[CACNA2D2 gene mutant form results in decreased import of Calcium] which results in decreased positive regulation of membrane depolarization] which results in decreased positive regulation of synaptic vesicle exocytosis, in Hair Cells, Auditory, Inner (PMID 27798183)
- Butylhydroxybutylnitrosamine promotes the reaction [Calcium results in increased positive regulation of mitochondrial depolarization], in Mitochondria, Liver (PMID 22095756)
- Calcium results in increased positive regulation of mitochondrial depolarization, in Mitochondria, Liver (PMID 22095756)
- Cyclosporine inhibits the reaction [Butylhydroxybutylnitrosamine promotes the reaction [Calcium results in increased positive regulation of mitochondrial depolarization]], in Mitochondria, Liver (PMID 22095756)
- Anabasine promotes the reaction [Calcium results in increased positive regulation of mitochondrial membrane permeability], in Mitochondria, Liver (PMID 34089800)
- anatabine affects the reaction [Calcium results in increased positive regulation of mitochondrial membrane permeability], in Mitochondria, Liver (PMID 34089800)
- anatabine inhibits the reaction [Calcium results in increased positive regulation of mitochondrial membrane permeability], in Brain, Mitochondria (PMID 34089800)
- Butylhydroxybutylnitrosamine promotes the reaction [Calcium results in increased positive regulation of mitochondrial membrane permeability], in Mitochondria, Liver (PMID 22095756)
- [Calcium co-treated with Arsenates] results in increased positive regulation of mitochondrial membrane permeability, in Liver, Mitochondria (PMID 22236255)
- [Calcium co-treated with Phosphates] results in increased positive regulation of mitochondrial membrane permeability, in Liver, Mitochondria (PMID 22236255)
- [Calcium co-treated with Vanadates] results in increased positive regulation of mitochondrial membrane permeability, in Liver, Mitochondria (PMID 22236255)
- Calcium results in increased positive regulation of mitochondrial membrane permeability, in Mitochondria, Liver (PMID 22095756, 34089800)
- Calcium results in increased positive regulation of mitochondrial membrane permeability, in Brain, Mitochondria (PMID 34089800)
- Cyclosporine inhibits the reaction [Butylhydroxybutylnitrosamine promotes the reaction [Calcium results in increased positive regulation of mitochondrial membrane permeability]], in Mitochondria, Liver (PMID 22095756)
- Cyclosporine inhibits the reaction [[Calcium co-treated with Arsenates] results in increased positive regulation of mitochondrial membrane permeability], in Liver, Mitochondria (PMID 22236255)
- Cyclosporine inhibits the reaction [[Calcium co-treated with Phosphates] results in increased positive regulation of mitochondrial membrane permeability], in Liver, Mitochondria (PMID 22236255)
- Cyclosporine inhibits the reaction [[Calcium co-treated with Vanadates] results in increased positive regulation of mitochondrial membrane permeability], in Liver, Mitochondria (PMID 22236255)
- Nicotine promotes the reaction [Calcium results in increased positive regulation of mitochondrial membrane permeability], in Mitochondria, Liver (PMID 34089800)
- [MYBPC3 gene mutant form results in increased susceptibility to Calcium] which results in decreased positive regulation of relaxation of cardiac muscle, in Heart Ventricles, Myocytes, Cardiac, Myofibrils (PMID 27994558)
- [SOD1 protein modified form results in increased transport of Calcium] which results in increased positive regulation of release of sequestered calcium ion into cytosol, in Motor Neurons, Hybrid Cells (PMID 28085149)
- [SOD1 protein results in increased transport of Calcium] which results in increased positive regulation of release of sequestered calcium ion into cytosol, in Motor Neurons, Hybrid Cells (PMID 28085149)
- [[Cadmium Chloride results in increased abundance of Cadmium] which results in increased positive regulation of response to endoplasmic reticulum stress] which results in increased abundance of Calcium, in Spermatocytes, Cell Line (PMID 37261864)
- Calcium deficiency inhibits the reaction [4-OH-2',3,3',4',5'-pentachlorobiphenyl results in increased regulation of cytosolic calcium ion concentration], in Neocortex, Neurons, Cells, Cultured (PMID 19924679)
- Calcium results in decreased regulation of membrane potential, in Neural Crest, Cell Line, Tumor (PMID 3494634)
- Cyclosporine inhibits the reaction [[Lipopolysaccharides co-treated with Calcium] affects regulation of mitochondrial membrane permeability], in Mitochondria (PMID 36725022)
- [Lipopolysaccharides co-treated with Calcium] affects regulation of mitochondrial membrane permeability, in Mitochondria (PMID 36725022)
- [Quercetin affects response to arsenic-containing substance] which affects the abundance of Calcium, in Blood (PMID 37797956)
- [[Quercetin affects response to arsenic-containing substance] which results in increased abundance of Arsenic] which affects the abundance of Calcium, in Blood (PMID 37797956)
- 1,2-bis(2-aminophenoxy)ethane N,N,N',N'-tetraacetic acid acetoxymethyl ester inhibits the reaction [[Thapsigargin co-treated with Calcium] results in increased store-operated calcium entry], in Neural Stem Cells, Cells, Cultured (PMID 24990931)
- 2-aminoethyl diphenylborinate affects the reaction [[Thapsigargin co-treated with Calcium] results in increased store-operated calcium entry], in Neural Stem Cells, Cells, Cultured (PMID 24990931)
- 4-methyl-4'-(3,5-bis(trifluoromethyl)-1H-pyrazol-1-yl)-1,2,3-thiadiazole-5-carboxanilide inhibits the reaction [[Thapsigargin co-treated with Calcium] results in increased store-operated calcium entry], in Neural Stem Cells, Cells, Cultured (PMID 24990931)
- Egtazic Acid inhibits the reaction [[Thapsigargin co-treated with Calcium] results in increased store-operated calcium entry], in Neural Stem Cells, Cells, Cultured (PMID 24990931)
- Lanthanum inhibits the reaction [[Thapsigargin co-treated with Calcium] results in increased store-operated calcium entry], in Neural Stem Cells, Cells, Cultured (PMID 24990931)
- ORAI1 protein mutant form inhibits the reaction [[Thapsigargin co-treated with Calcium] results in increased store-operated calcium entry], in Neural Stem Cells, Cells, Cultured (PMID 24990931)
- ORAI1 protein promotes the reaction [[Thapsigargin co-treated with Calcium] results in increased store-operated calcium entry], in Neural Stem Cells, Cells, Cultured (PMID 24990931)
- STIM1 protein promotes the reaction [[Thapsigargin co-treated with Calcium] results in increased store-operated calcium entry], in Neural Stem Cells, Cells, Cultured (PMID 24990931)
- [Thapsigargin co-treated with Calcium] results in increased store-operated calcium entry, in Neural Stem Cells, Cells, Cultured (PMID 24990931)
- Calcium deficiency inhibits the reaction [Dimethylphenylpiperazinium Iodide results in increased transepithelial transport], in Trachea, Epithelium (PMID 21852683)
- Calcium deficiency inhibits the reaction [[Dimethylphenylpiperazinium Iodide results in increased transepithelial transport] which results in increased transport of Ions], in Trachea, Epithelium (PMID 21852683)
- Calcium results in increased vasoconstriction, in Mesenteric Arteries (PMID 16148609)
